MNXR153549: Fe(III)hydroxamate reductase

Reaction: 2 iron(III) hydroxamate (MNXM1104625) + FADH2 (MNXM1105762) = FAD (MNXM1364149) + 2 Fe(2+) (MNXM1370983) + 2 Fe(III)hydoxamate, unloaded (MNXM90823)
Not balanced or not checked.
Compounds:
- iron(III) hydroxamate (MNXM1104625; chebi:28163), C3H3FeN3O6*3, charge 0, SMILES [*]C1NO[Fe]23(ONC([*])=O->2)(ONC([*])=O->3)<-O=1
- FADH2 (MNXM1105762; chebi:58307), C27H33N9O15P2, charge -2, SMILES CC1=CC2=C(C=C1C)N(C[C@H](O)[C@H](O)[C@H](O)COP(=O)([O-])OP(=O)([O-])OC[C@H]1O[C@@H](N3C=NC4=C3N=CN=C4N)[C@H](O)[C@@H]1O)C1=C(N2)C(=O)NC(=O)N1
- FAD (MNXM1364149; chebi:57692), C27H33N9O15P2, charge 0, SMILES CC1=CC2=C(C=C1C)N(C[C@H](O)[C@H](O)[C@H](O)COP(=O)(O)OP(=O)(O)OC[C@H]1O[C@@H](N3C=NC4=C3N=CN=C4N)[C@H](O)[C@@H]1O)C1=NC(=O)NC(=O)C1=N2
- Fe(2+) (MNXM1370983; chebi:29033), Fe, charge 2, SMILES [Fe+2]
- Fe(III)hydoxamate, unloaded (MNXM90823; biggM:fe3hox_un), C9H23N3O6, charge 0, SMILES CCC(O)NOOC(CC)NOOC(CC)NO

The same reaction in each source database:
- ModelSEED rxn08485 (Fe(III)hydroxamate reductase; FE3HOXR1): FADH2 + 2 Fe(III)hydroxamate = FAD + 2 H+ + 2 Fe+2 + 2 Fe(III)hydoxamate, unloaded
